Organism: Pyrobaculum calidifontis (strain DSM 21063 / JCM 11548 / VA1)

Sub-pathway: L-threonine from L-aspartate
Step 4 of 5: Homoserine kinase, gene thrB (Pcal_0376), UniProt A3MT44, EC 2.7.1.39
  L-homoserine + ATP = O-phospho-L-homoserine + ADP + H(+) [RHEA:13985]
  Location: Cytoplasm
  Evidence for the pathway: by sequence model

Pathway: L-threonine biosynthesis (amino-acid biosynthesis) in Pyrobaculum calidifontis (strain DSM 21063 / JCM 11548 / VA1).
